methanogen homoaconitase small subunit
KEGG ortholog K16793
Symbol: aksE
EC: 4.2.1.114

Reactions catalysed
- (R)-2-Hydroxybutane-1,2,4-tricarboxylate <=> (Z)-But-1-ene-1,2,4-tricarboxylate + H2O (R03444)
- Homoisocitrate <=> (Z)-But-1-ene-1,2,4-tricarboxylate + H2O (R04371)
- (R)-2-Hydroxybutane-1,2,4-tricarboxylate <=> Homoisocitrate (R09720)
- (R)-(Homo)2-citrate <=> (-)-threo-Iso(homo)2-citrate (R10391)
- (R)-(Homo)2-citrate <=> cis-(Homo)2-aconitate + H2O (R10392)
- cis-(Homo)2-aconitate + H2O <=> (-)-threo-Iso(homo)2-citrate (R10393)
- (R)-(Homo)3-citrate <=> (-)-threo-Iso(homo)3-citrate (R10394)
- (R)-(Homo)3-citrate <=> cis-(Homo)3-aconitate + H2O (R10395)
- cis-(Homo)3-aconitate + H2O <=> (-)-threo-Iso(homo)3-citrate (R10396)

Pathways
- Lysine biosynthesis (map00300)
- Methane metabolism (map00680)
- Metabolic pathways (map01100)
- Biosynthesis of secondary metabolites (map01110)
- Microbial metabolism in diverse environments (map01120)
- 2-Oxocarboxylic acid metabolism (map01210)
- Biosynthesis of amino acids (map01230)
- Biosynthesis of cofactors (map01240)

Modules
- Lysine biosynthesis, 2-oxoglutarate => 2-oxoadipate (M00433)
- 2-Oxocarboxylic acid chain extension, 2-oxoglutarate => 2-oxoadipate => 2-oxopimelate => 2-oxosuberate (M00608)

Functional classification
- Enzymes > 4. Lyases > 4.2  Carbon-oxygen lyases > 4.2.1  Hydro-lyases > 4.2.1.114  methanogen homoaconitase
- Enzymes of 2-oxocarboxylic acid metabolism [br01601.html] > 2-Oxoacid chain elongation

Cross-references
- COG: COG0066

References
- Drevland RM et al. Methanogen homoaconitase catalyzes both hydrolyase reactions in coenzyme B biosynthesis. J Biol Chem 283:28888-96 (2008) doi:10.1074/jbc.M802159200
